MNXR155268: CDP-choline: diacylglycerol choline phosphotransferase (18:1(9Z)/16:1(9Z))

Reaction: Phosphatidylcholine(18:1(9Z)/16:1(9Z)) + CMP = CDP-choline + 1,2-Diacyl-sn-glycerol (1-(9Z)-octadecenoyl,2-(9Z)-hexadecenoyl, 18:1(9Z)/16:1(9Z))
Not balanced or not checked.
Compounds:
- Phosphatidylcholine(18:1(9Z)/16:1(9Z)) (MNXM1093764; biggM:pc1819Z1619Z)
- CMP (MNXM1103302; chebi:60377), C9H12N3O8P, charge -2, SMILES NC1=NC(=O)N([C@@H]2O[C@H](COP(=O)([O-])[O-])[C@@H](O)[C@H]2O)C=C1
- CDP-choline (MNXM1103046; chebi:58779), C14H25N4O11P2, charge -1, SMILES C[N+](C)(C)CCOP(=O)([O-])OP(=O)([O-])OC[C@H]1O[C@@H](N2C=CC(N)=NC2=O)[C@H](O)[C@@H]1O
- 1,2-Diacyl-sn-glycerol (1-(9Z)-octadecenoyl,2-(9Z)-hexadecenoyl, 18:1(9Z)/16:1(9Z)) (MNXM147343; biggM:12dgr1819Z1619Z)

The same reaction in each source database:
- BiGG CHOPT_OLE_HDE_c (CDP-choline: diacylglycerol choline phosphotransferase (18:1(9Z)/16:1(9Z))): CMP C9H12N3O8P + H+ + Phosphatidylcholine(18:1(9Z)/16:1(9Z)) = CDPcholine C14H25N4O11P2 + 1,2-Diacyl-sn-glycerol (1-(9Z)-octadecenoyl,2-(9Z)-hexadecenoyl, 18:1(9Z)/16:1(9Z))
